UBAP1: innate immunity interactions
Curated in InnateDB. Organism: Homo sapiens.

- UBAP1 physically interacts with UBC (physical interaction). protein array, PMID 19285159; pull down, PMID 19285159